Pathway: glycine biosynthesis
Organism: Streptococcus pyogenes serotype M5 (strain Manfredo)

Class: Amino-acid biosynthesis

Sub-pathway: glycine from L-serine
Step 1 of 1: Serine hydroxymethyltransferase, gene glyA (SpyM50923), UniProt A2REH5, EC 2.1.2.1
  (6R)-5,10-methylene-5,6,7,8-tetrahydrofolate + glycine + H2O = (6S)-5,6,7,8-tetrahydrofolate + L-serine [RHEA:15481]
  Cofactors: pyridoxal 5'-phosphate
  Location: Cytoplasm
  Evidence for the pathway: by sequence model
